EC 1.4.1.20: phenylalanine dehydrogenase (BRENDA) (part 2 of 3)
kcat in Thermoactinomyces intermedius: turnover numbers of wild-type and mutant enzymes [Kataoka 1994b]; 0.1 s-1 for L-ethionine (mutant enzyme F124M/V125S/H126I/A127I/A128Y/R129Q) [Kataoka 1993]; 0.15 s-1 for L-norvaline (mutant enzyme F124M/V125S/H126I/A127I/A128Y/R129Q) [Kataoka 1993]; 0.16 s-1 for L-Met (mutant enzyme F124M/V125S/H126I/A127I/A128Y/R129Q) [Kataoka 1993]; 0.17 s-1 for L-norleucine (mutant enzyme F124M/V125S/H126I/A127I/A128Y/R129Q) [Kataoka 1993]; 0.21 s-1 for L-Leu (mutant enzyme F124M/V125S/H126I/A127I/A128Y/R129Q) [Kataoka 1993]; 0.24 s-1 for L-Ile (wild-type enzyme) [Kataoka 1993]; 0.28 s-1 for L-Ile (mutant enzyme F124M/V125S/H126I/A127I/A128Y/R129Q) [Kataoka 1993]; 0.59 s-1 for L-norvaline (wild-type enzyme) [Kataoka 1993]; 0.75 s-1 for L-Phe (mutant enzyme F124M/V125S/H126I/A127I/A128Y/R129Q) [Kataoka 1993]; 0.84 s-1 for L-Met (wild-type enzyme) [Kataoka 1993]; 1.1 s-1 for L-ethionine (wild-type enzyme) [Kataoka 1993]; 1.9 s-1 for L-norleucine (wild-type enzyme) [Kataoka 1993]; 3.6 s-1 for L-Leu (wild-type enzyme) [Kataoka 1993]; 26 s-1 for 2-oxo-4-methylpentanoate (wild-type enzyme) [Kataoka 1993]; 37 s-1 for 2-oxo-4-methylthiobutanoate (wild-type enzyme) [Kataoka 1993]; 45 s-1 for L-Phe (wild-type enzyme) [Kataoka 1993]; 57 s-1 for 2-Oxoisohexanoate (wild-type enzyme) [Kataoka 1993]; 79 s-1 for 2-Oxohexanoate (wild-type enzyme) [Kataoka 1993]; 82 s-1 for 2-oxopentanoate (wild-type enzyme) [Kataoka 1993]; 91 s-1 for phenylpyruvate (wild-type enzyme) [Kataoka 1993]
Variants in Thermoactinomyces intermedius: construction of a chimeric enzyme consisting of the N-terminal domain of Thermoactinomyces intermedius phenylalanine dehydrogenase, containing the substrate-binding region and the C-terminal domain of leucine dehydrogenase from Bacillus stearothermophilus containing the NAD+-binding region. The chimeric enzyme has a specific activity of 6% of that of the parental phenylalanine dehydrogenase and shows a broad substrate specificity in the oxidative deamination, like phenylalanine dehydrogenase. However, it acts much more effectively than phenylalanine dehydrogenase on Ile and Val [Kataoka 1994a]; K173A (37°C, t1/2 of the mutant enzyme is 60 min, compared to 48 min for the wild type enzyme, without addition of substrate or cofactor) [Kataoka 1994b]; K69A (37°C, t1/2 of the mutant enzyme is 50 min, compared to 48 min for the wild type enzyme, without addition of substrate or cofactor. Km-value for L-Phe is 1400fold higher compared to wild type enzyme, Km-value for phenylpyruvate is 128fold higher compared to wild type enzyme. Turnover number for deamination is 686fold lower than that of wild-type enzyme, turnover-number for amination is 43fold lower than that of wild-type enzyme) [Kataoka 1994b]; K69A/K81A (37°C, t1/2 of the mutant enzyme is 450 min, compared to 48 min for the wild type enzyme, without addition of substrate or cofactor. Km-value for L-Phe is 200fold higher compared to wild type enzyme, Km-value for phenylpyruvate is 108fold higher compared to wild type enzyme. Turnover number for deamination is 110fold lower than that of wild-type enzyme, turnover-number for amination is 61fold lower than that of wild-type enzyme) [Kataoka 1994b]; K81A (37°C, t1/2 of the mutant enzyme is 38 min, compared to 48 min for the wild type enzyme, without addition of substrate or cofactor. Turnover number for deamination is 440fold lower than that of wild-type enzyme, turnover-number for amination is 42fold lower than that of wild-type enzyme) [Kataoka 1994b]; K89A (37°C, t1/2 of the mutant enzyme is 75 min, compared to 48 min for the wild type enzyme, without addition of substrate or cofactor) [Kataoka 1994b]; K90A (37°C, t1/2 of the mutant enzyme is 80 min, compared to 48 min for the wild type enzyme, without addition of substrate or cofactor) [Kataoka 1994b]; F124M/V125S/H126I/A127I/A128Y/R129Q (the catalytic efficiencies of the mutant enzyme with aliphatic amino acids and aliphatic keto acids as substrates are 0.5% to 2% of that of the wild-type enzyme. The efficiencies for L-Phe and phenylpyruvate decreases to 0.0008% and 0.035% of that of the wild-type enzyme, respectively. Enzyme exists as monomeric or dimeric form, compared to wild-type enzyme which exists as hexameric enzyme form. Thermostability is lowered by mutation) [Kataoka 1993]
Variants in Thermoactinomyces intermedius: R272M/E331Q/E196N mutant with improved capability of catalyzing 2-(3-hydroxy-1-adamantyl)-2-oxoethanoic acid to the corresponding non-natural amino acid (S)-3-hydroxyadamantylglycine which is the key intermediate of saxagliptin [Zhao 2021]
Subunits in Thermoactinomyces intermedius: dimer (1 * 41000, the mutant enzyme F124M/V125S/H126I/A127I/A128Y/R129Q exists as a monomer or a dimer, which are in an equilibrium, SDS-PAGE) [Kataoka 1993]; hexamer (6 * 41000, wild-type enzyme, SDS-PAGE) [Kataoka 1993]; monomer (1 * 41000, the mutant enzyme F124M/V125S/H126I/A127I/A128Y/R129Q exists as a monomer or a dimer, which are in an equilibrium, SDS-PAGE) [Kataoka 1993]; x * 39300, calculated from amino acid sequence [Zhang 2013]; x * 40000, SDS-PAGE [Zhao 2021]
Molecular weight in Thermoactinomyces intermedius: 72000 Da (chimeric enzyme consisting of the N-terminal domain of Thermoactinomyces intermedius phenylalanine dehydrogenase, containing the substrate-binding region and the C-terminal domain of leucine dehydrogenase from Bacillus stearothermophilus containing the NAD+-binding region, gel filtration) [Kataoka 1994a]; 41000 Da (1 * 41000, the mutant enzyme F124M/V125S/H126I/A127I/A128Y/R129Q exists as a monomer or a dimer, which are in an equilibrium, SDS-PAGE) [Kataoka 1993]; 41000 Da (6 * 41000, wild-type enzyme, SDS-PAGE) [Kataoka 1993]; 55000 Da (mutant enzyme F124M/V125S/H126I/A127I/A128Y/R129Q, monomeric enzyme form, gel filtration) [Kataoka 1993]; 110000 Da (mutant enzyme F124M/V125S/H126I/A127I/A128Y/R129Q, dimeric enzyme form, gel filtration) [Kataoka 1993]; 40000 Da (subunit of modified PDH (contains two amino acid changes at the C-terminus and a 12 amino acid extension of the C-terminus), SDS-PAGE) [Hanson 2007]
pH optimum in Thermoactinomyces intermedius: 10.6 (reductive amination of phenylpyruvate, chimeric enzyme) [Kataoka 1994a]; 10.7-11 (oxidative deamination of L-Phe, chimeric enzyme) [Kataoka 1994a]; 9 (reductive amination of wilde-type enzyme and mutant enzyme F124M/V125S/H126I/A127I/A128Y/R129Q) [Kataoka 1993]; 9.7-10.1 (mutant enzyme F124M/V125S/H126I/A127I/A128Y/R129Q, oxidative deamination) [Kataoka 1993]; 11 (wild-type enzyme, oxidative deamination) [Kataoka 1993]; 8.4-9 (modified PDH which contains two amino acid changes at the C-terminus and a 12 amino acid extension of the C-terminus) [Hanson 2007]
Thermal stability in Thermoactinomyces intermedius: 54 °C (60 min, pH 7.0-9.5, chimeric enzyme is stable) [Kataoka 1994a]; 58 °C (pH 7.0-9.5, 60 min, chimeric enzyme, loss of activity above) [Kataoka 1994a]; 65-70 °C (60 min, stable) [Kataoka 1994a]; 37 °C (t1/2: 48 min, in absence of substrate or coenzyme. t1/2: 2000 min, in presence of 10 mM L-Leu and 1.0 mM NAD+) [Kataoka 1994b]; 50 °C (60 min, mutant enzyme F124M/V125S/H126I/A127I/A128Y/R129Q loses 50% of its activity) [Kataoka 1993]; 70 °C (60 min, wild-type enzyme is stable) [Kataoka 1993]; 60 °C (wild type PDH retains most of its activity after 1 h at 60°C whereas modified PDH which contains two amino acid changes at the C-terminus and a 12 amino acid extension of the C-terminus loses all activity after 1h at 60°C) [Hanson 2007]
Cloning in Thermoactinomyces intermedius: chimeric enzyme consisting of the N-terminal domain of Thermoactinomyces intermedius phenylalanine dehydrogenase, containing the substrate-binding region and the C-terminal domain of leucine dehydrogenase from Bacillus stearothermophilus containing the NAD+-binding region, expression in Escherichia coli [Kataoka 1994a]; the modified enzyme (contains two amino acid changes at the C-terminus and a 12 amino acid extension of the C-terminus) is expressed in Pichia pastoris strain SMD1168 or Escherichia coli strain SC 16496 [Hanson 2007]; expressed in Escherichia coli BL21(DE3) cells [Zhang 2013]; expression in Escherichia coli [Zhao 2021]
Purification in Thermoactinomyces intermedius: construction of a chimeric enzyme consisting of the N-terminal domain of Thermoactinomyces intermedius phenylalanine dehydrogenase, containing the substrate-binding region and the C-terminal domain of leucine dehydrogenase from Bacillus stearothermophilus containing the NAD+-binding region [Kataoka 1994a]; mutant enzyme F124M/V125S/H126I/A127I/A128Y/R129Q [Kataoka 1993]; partial purification by Superdex 200 gel filtration [Hanson 2007]
Application in Thermoactinomyces intermedius: analysis (the chimeric enzyme has a specific activity of 6% of that of the parental phenylalanine dehydrogenase) [Kataoka 1994a]; synthesis (synthesis of allysine (S)-2-amino-5-(1,3-dioxolan-2-yl)-pentanoic acid) [Hanson 2000]; synthesis expression of mutant R272M/E331Q/E196N in Escherichia coli via a fed-batch fermentation strategy. After 24 h of cultivation, the specific activity of crude extracts is 0.49 U/mg. The specific activity, recovery, yield and purification fold of PheDH are 3.21 U/mg, 104.19%, 84.53% and 6.55%, respectively [Zhao 2021]
Names used in Thermoactinomyces intermedius: PDH [Hanson 2007, Zhang 2013]

Protein in Bacillus badius: studied in [Asano 1987c, Cooper 1989, Seah 2002, Villalonga 2007a, Villalonga 2007b, Villalonga 2007c, Mohamadi 2007, Villalonga 2008, Omidinia 2010]; recombinantly expressed in Escherichia coli [Villalonga 2005]; pdh (Q59224) [Yousefi 2017]
Natural substrates and products in Bacillus badius: L-phenylalanine + H2O + NAD+ <=> phenylpyruvate + NH3 + NADH [Seah 2002]
Substrates and products in Bacillus badius: 2-oxo-4-methylpentanoate + NH3 + NADH -> L-Ile + NAD+ + H2O (13% of the activity with phenylpyruvate) [Asano 1987c]; 2-oxo-4-methylthiobutanoate + NH3 + NADH -> L-Met + NAD+ + H2O (16% of the activity with phenylpyruvate) [Asano 1987c]; 2-oxohexanoate + NH3 + NADH -> 2-aminohexanoate + H2O + NAD+ (31% of the activity with phenylpyruvate) [Asano 1987c]; 2-oxopentanoate + NH3 + NADH -> L-norvaline + NAD+ + H2O (12% of the activity with phenylpyruvate) [Asano 1987c]; 4-hydroxyphenylpyruvate + NH3 + NADH -> L-Tyr + NAD+ + H2O (53% of the activity with phenylpyruvate) [Asano 1987c]; alloisoleucine + H2O + NAD+ -> 3-methyl-2-oxopentanoate + NADH + NH3 (4.3% of the activity with L-Phe) [Asano 1987c]; L-2-amino-n-butyric acid + H2O + NAD+ -> 2-oxobutanoate + NADH + NH3 (1.0% of the activity with L-Phe) [Asano 1987c]; L-2-aminohexanoic acid + H2O + NAD+ -> 2-oxohexanoate + NADH + NH3 (19% of the activity with L-Phe) [Asano 1987c]; L-ethionine + H2O + NAD+ -> 4-ethylthio-2-oxobutanoate + NH3 + NADH (7.0% of the activity with L-Phe) [Asano 1987c]; L-Leu + H2O + NAD+ -> 3-methyl-2-oxopentanoic acid + NH3 + NADH (3.0% of the activity with L-Phe) [Asano 1987c]; L-Met + H2O + NAD+ -> 2-oxo-4-methylthiobutanoate + NH3 + NADH (8.0% of the activity with L-Phe) [Asano 1987c]; L-norleucine + H2O + NAD+ -> 2-oxohexanoic acid + NADH + NH3 (19% of the activity with L-Phe) [Asano 1987c]; L-norvaline + H2O + NAD+ -> 2-oxopentanoate + NH3 + NADH (5.0% of the activity with L-Phe) [Asano 1987c]; L-Phe + H2O + NAD+ <=> phenylpyruvate + NH3 + NADH [Asano 1987c, Cooper 1989, Mohamadi 2007]; L-phenylalanine methyl ester + H2O + NAD+ -> phenylpyruvic acid methyl ester + NH3 + NADH (38% of the activity with L-Phe) [Asano 1987c]; L-phenylalaninol + H2O + NAD+ -> 1-hydroxyacetone + NADH + NH3 (9.4% of the activity with L-Phe) [Asano 1987c]; L-Trp + H2O + NAD+ -> indole-3-pyruvate + NH3 + NADH (4% of the activity with L-Phe) [Asano 1987c]; L-Tyr + H2O + NAD+ -> 4-hydroxyphenylpyruvate + NH3 + NADH (9.0% of the activity with L-Phe) [Asano 1987c]; L-Val + H2O + NAD+ -> 3-methyl-2-oxobutanoate + NH3 + NADH (4.0% of the activity with L-Phe) [Asano 1987c]; m-fluoro-DL-phenylalanine + H2O + NAD+ -> 3-(3-fluorophenyl)-2-oxopropionate + NADH + NH3 (11% of the activity with L-Phe) [Asano 1987c]; o-fluoro-DL-phenylalanine + H2O + NAD+ -> 3-(2-fluorophenyl)-2-oxopropionate + NADH + NH3 (2% of the activity with L-Phe) [Asano 1987c]; p-fluoro-DL-phenylalanine + H2O + NAD+ -> (4-fluorophenyl)-2-oxopropionate + NADH + NH3 (34% of the activity with L-Phe) [Asano 1987c]
Substrates and products in Bacillus badius: phenylalaninamide + H2O + NAD+ -> 2-oxo-3-phenylpropionamide + NADH + NH3 (9.0% of the activity with L-Phe) [Asano 1987c]; phenylalanine hydroxamate + H2O + NAD+ -> 2-oxo-3-phenylpropionic acid hydroxamate + NADH + NH3 (1.0% of the activity with L-Phe) [Asano 1987c]; L-tyrosine + H2O + NAD+ <=> (4-hydroxyphenyl)pyruvate + NH3 + NADH [Seah 2002]; L-Phe + H2O + NAD+ -> phenylpyruvate + NH3 + NADH [Villalonga 2005, Villalonga 2007b, Villalonga 2007c, Villalonga 2008]; L-phenylalanine + H2O + NAD+ -> phenylpyruvate + NH3 + NADH + H+ [Omidinia 2010, Yousefi 2017]; L-tyrosine + H2O + NAD+ -> (4-hydroxyphenyl)pyruvate + NH3 + NADH + H+ [Yousefi 2017]
Cofactors in Bacillus badius: NAD+ [Asano 1987c, Cooper 1989, Seah 2002, Villalonga 2007b, Villalonga 2007c, Mohamadi 2007, Villalonga 2008]; NADH [Asano 1987c, Cooper 1989]
KM in Bacillus badius: 0.087 mM for L-phenylalanine [Seah 2002]; 8.6 mM for L-tyrosine [Seah 2002]; 0.164 mM for L-Phe (25°C, pH 10.4, dextran-modified enzyme) [Villalonga 2005]; 0.215 mM for L-Phe (25°C, pH 10.4, native enzyme) [Villalonga 2005]; 0.13 mM for NAD+ (in 100 mM glycine-KCl-KOH buffer (pH 10.4)) [Mohamadi 2007]; 0.2 mM for L-Phe (in 100 mM glycine-KCl-KOH buffer (pH 10.4)) [Mohamadi 2007]; 0.21 mM for L-Phe (native enzyme, at 25°C, in 100 mM glycine/KCl/KOH buffer pH 10.4) [Villalonga 2008]; 24 mM for L-Phe (immobilized enzyme, at 25°C, in 100 mM glycine/KCl/KOH buffer pH 10.4) [Villalonga 2008]; 0.04 mM for L-phenylalanine (mutant V144L, pH 10.4, 25°C) [Yousefi 2017]; 0.06 mM for L-phenylalanine (mutant V144D, pH 10.4, 25°C) [Yousefi 2017]; 0.08 mM for L-phenylalanine (wild-type, pH 10.4, 25°C) [Yousefi 2017]; 0.19 mM for L-phenylalanine (mutant V144N, pH 10.4, 25°C) [Yousefi 2017]; 4.7 mM for L-tyrosine (mutant V144N, pH 10.4, 25°C) [Yousefi 2017]; 8.6 mM for L-tyrosine (wild-type, pH 10.4, 25°C) [Yousefi 2017]; 11.9 mM for L-tyrosine (mutant V144L, pH 10.4, 25°C) [Yousefi 2017]; 27 mM for L-tyrosine (mutant V144D, pH 10.4, 25°C) [Yousefi 2017]
kcat in Bacillus badius: 34 s-1 for L-tyrosine [Seah 2002]; 39 s-1 for L-phenylalanine [Seah 2002]; 714 s-1 for L-Phe (25°C, pH 10.4, dextran-modified enzyme) [Villalonga 2005]; 816 s-1 for L-Phe (25°C, pH 10.4, native enzyme) [Villalonga 2005]; 3-6 s-1 for L-phenylalanine (mutant V144L, pH 10.4, 25°C) [Yousefi 2017]; 13.5 s-1 for L-phenylalanine (mutant V144D, pH 10.4, 25°C) [Yousefi 2017]; 23 s-1 for L-phenylalanine (mutant V144N, pH 10.4, 25°C) [Yousefi 2017]; 26 s-1 for L-tyrosine (mutant V144L, pH 10.4, 25°C) [Yousefi 2017]; 28.5 s-1 for L-tyrosine (mutant V144D, pH 10.4, 25°C) [Yousefi 2017]; 50 s-1 for L-phenylalanine (wild-type, pH 10.4, 25°C) [Yousefi 2017]; 57 s-1 for L-tyrosine (mutant V144N, pH 10.4, 25°C) [Yousefi 2017]; 58 s-1 for L-tyrosine (wild-type, pH 10.4, 25°C) [Yousefi 2017]
kcat/KM in Bacillus badius: 1 mM-1 s-1 for L-tyrosine (mutant V144D, pH 10.4, 25°C) [Yousefi 2017]; 2.2 mM-1 s-1 for L-tyrosine (mutant V144L, pH 10.4, 25°C) [Yousefi 2017]; 6.7 mM-1 s-1 for L-tyrosine (wild-type, pH 10.4, 25°C) [Yousefi 2017]; 11.9 mM-1 s-1 for L-tyrosine (mutant V144N, pH 10.4, 25°C) [Yousefi 2017]; 118 mM-1 s-1 for L-phenylalanine (mutant V144N, pH 10.4, 25°C) [Yousefi 2017]; 204 mM-1 s-1 for L-phenylalanine (mutant V144D, pH 10.4, 25°C) [Yousefi 2017]; 609 mM-1 s-1 for L-phenylalanine (wild-type, pH 10.4, 25°C) [Yousefi 2017]; 800 mM-1 s-1 for L-phenylalanine (mutant V144L, pH 10.4, 25°C) [Yousefi 2017]
Specific activity in Bacillus badius: 67.8 µmol/min/mg [Asano 1987c]; the enzyme immobilized on Au-CD electrodes has a specific activity of 10.3 U/mg representing about 56% and 73% of the initial catalytic activity of native and adamantane-modified PheDH, respectively [Villalonga 2007b]; the 474fold purified enzyme exhibits a specific activity of 10424.97 units/mg [Mohamadi 2007]; 553.6 µmol/min/mg (after gel filtration protocol) [Omidinia 2010]; 4231 µmol/min/mg (after polymer/salt aqueous two-phase systems (ATPS) protocol) [Omidinia 2010]
Post-translational modification in Bacillus badius: glycoprotein the neoglycoenzyme retains 63% of its initial activity and contains about 2.5 mol of O-carboxymethyl poly-beta-cyclodextrin per mole of enzyme [Villalonga 2007c]
Variants in Bacillus badius: V144D (mutantion significantly reduces kcat value and also decreases Km value for phenylalanine relative to that of wild-type) [Yousefi 2017]; V144L (mutation considerably increases specific activity toward phenylalanine and decreases toward L-tyrosine. ThePhe/Tyr specificity constant in V144L increases more than 4fold) [Yousefi 2017]; V144N (mutation reduces the specific activity toward phenylalanine and increases toward tyrosine) [Yousefi 2017]
Subunits in Bacillus badius: octamer (8 * 41000-42000, SDS-PAGE) [Asano 1987c]
Molecular weight in Bacillus badius: 360000 Da (gel filtration) [Asano 1987c]; 325600 Da (native enzyme, gel filtration) [Villalonga 2005]; 342000 Da (dextran-modified enzyme, gel filtration) [Villalonga 2005]; 326000 SDS-PAGE, unmodified PheDH [Villalonga 2007c]; 720000 SDS-PAGE, neoglyoenzyme [Villalonga 2007c]
pH optimum in Bacillus badius: 10.4 (immobilized enzyme) [Villalonga 2008]; 11-12 (native enzyme) [Villalonga 2008]
Temperature optimum in Bacillus badius: 40 °C (native enzyme) [Villalonga 2005, Villalonga 2008]; 50 °C (dextran-modified enzyme) [Villalonga 2005]; the enzyme glycosylated with mono-6-amino-6-deoxy-beta-cyclodextrin and mono-6-(5-carboxypentane-1-carboxamidoyl)-6-deoxy-beta-cyclodextrin contains about 18 mol and 15 mol oligosaccharide per mol of protein and retains 60% and 81% of the initial activity, respectively. The optimum temperature for the catalytic activity is increased in 10°C after attaching the cyclodextrin residues [Villalonga 2007a]; 40 unmodified PheDH [Villalonga 2007c]; 55 neoglycoenzyme [Villalonga 2007c]; 60 °C (immobilized enzyme) [Villalonga 2008]
Temperature range in Bacillus badius: 25-60 °C (20°C: about 60% of maximal activity, 55°C: about 85% of maximal activity, 60°C: about 35% of maximal activity) [Villalonga 2005]; 25-55 °C (20°C: about 60% of maximal activity, 55°C, about 65% of maximal activity, native enzyme) [Villalonga 2005]
Thermal stability in Bacillus badius: 40 °C (10 min, native enzyme is stable up to) [Villalonga 2005]; 54 °C (T50-value of native enzyme) [Villalonga 2005]; 55 °C (10 min, dextran-modified enzyme is stable up to) [Villalonga 2005]; 62 °C (T50-value of the dextran-modified enzyme) [Villalonga 2005]; the enzyme glycosylated with mono-6-amino-6-deoxy-beta-cyclodextrin and mono-6-(5-carboxypentane-1-carboxamidoyl)-6-deoxy-beta-cyclodextrin contains about 18 mol and 15 mol oligosaccharide per mol of protein and retains 60% and 81% of the initial activity, respectively. the thermostability profile of the enzyme is improved abd its resistance to thermal inactivation at different temperatures ranging from 45°C to 60°C is noticeably increased after glycosylation [Villalonga 2007a]
Stability in Bacillus badius: the enzyme chemically glycosylated with an end-group aminated dextran shows improved thermal and conformational stability [Villalonga 2005]; 2.5 mM L-Phe after 21 days of incubation at 4°C in 50 mM sodium phosphate buffer, pH 7.0 [Villalonga 2007b]; the enzyme-coated Au-CD electrode is highly stable, retaining about 97% of its initial electrocatalytic response toward [Villalonga 2007b]; glycosylation increases temperature stability [Villalonga 2007c]; PheDH covalently immobilized on amino-activated cellulose membrane by cross-linking with glutaraldehyde retains 82% of the initial activity, the enzyme-coated electrode retains full electrocatalytic activity after 16 days of storage at 4°C in 50 mM sodium phosphate buffer (pH 7.0) [Villalonga 2008]
Storage in Bacillus badius: 4°C, immobilized on amino-activated cellulose membrane in 50 mM sodium phosphate buffer (pH 7.0), 16 days, no loss of activity [Villalonga 2008]
Crystal structure in Bacillus badius: molecular modeling of structure and docking of substrates. In mutant V144L, the distances of active/binding site and substrate with an appropriate orientation decrease for phenylalanine and increase for tyrosine. In mutant V144N, the distances of active/binding site and substrate are increased for phenylalanine and are reduced for tyrosine. In mutant V144D, distances considerably increase with an inappropriate orientation [Yousefi 2017]
Cloning in Bacillus badius: expressed at high levels in Escherichia coli [Asano 1987c]; expressed in Escherichia coli BL21 (DE3)/pBBNH cells [Villalonga 2007b]; expressed in Escherichia coli BL21/pBBNH cells [Villalonga 2007c]; expressed in Escherichia coli BL21 (DE3) cells [Mohamadi 2007]; expressed in Escherichia coli BL21(DE3)/pBBNH cells [Villalonga 2008]; espressed as recombinant protein in Escherichia coli strain BL21 (DE3) [Omidinia 2010]; expression in Escherichia coli [Yousefi 2017]
Purification in Bacillus badius: Ni-affinity column chromatography [Villalonga 2007b]; Ni-affinity and anion exchange column chromatography [Villalonga 2007c]; in aqueous two-phase systems composed of polyethylene glycol 6000 and ammonium sulfate with 8.5% (w/w) PEG-6000, 17.5% (w/w) (NH4)2SO4 and 13% (w/w) NaCl at pH 8.0 [Mohamadi 2007]; Ni-affinity column chromatography and anion exchange column chromatography [Villalonga 2008]; best purification results of recombinant PheDH are achieved in an polymer/salt aqueous two-phase systems (ATPS) with 9% of phenazine ethosulfate with a molecular mass of 6000 Da (PEG-6000) and 16% of K2HPO4 [Omidinia 2010]
Application in Bacillus badius: analysis (enzymatic cycling assays for the determination of L-Phe and phenylpyruvate. Assay 1 couples glutamine transferase K with L-phenylalanine dehydrogenase. Assay 2 combines phenylanine dehydrogenase, L-amino acid oxidase, and catalase) [Cooper 1989]
Names used in Bacillus badius: PheDH [Villalonga 2005, Villalonga 2007b, Villalonga 2007c, Mohamadi 2007, Villalonga 2008, Omidinia 2010]; L-phenylalanine:NAD+ oxidoreductase, deaminating [Mohamadi 2007]; phenylalanine dehydrogenase [Omidinia 2010]; recombinant PheDH [Omidinia 2010]; recombinant phenylalanine dehydrogenase [Omidinia 2010]
KM (mM) in Bacillus badius: 0.186 L-Phe PheDH after glycosidation [Villalonga 2007c]; 0.215 L-Phe unmodified PheDH [Villalonga 2007c]
Specific activity (µmol/min/mg) in Bacillus badius: 450 PheDH after glycosidation [Villalonga 2007c]; 816 unmodified PheDH [Villalonga 2007c]
Temperature Range [°C] in Bacillus badius: 30 70 [Villalonga 2007c]
Temperature Stability [°C] in Bacillus badius: 45 61 the optimum temperature for the glycosylated enzyme is increased by 15°C and its thermostability is improved by about 6°C over 10 min incubation, the conjugate is more resistant to thermal inactivation at different temperatures, ranging from 45 to 60°C, the T50 value is increased from 54 to 61°C for PheDH after glycosidation [Villalonga 2007c]

Protein in Rhodococcus sp.: M4 [Hummel 1987, Campagna 1987, Wendel 1989]; studied in [Hummel 1989, Brunhuber 2000, Vanhooke 1999, Ahmad 2013]; pdh (Q59771) [Ye 2015]
Reaction and mechanism in Rhodococcus sp.: L-phenylalanine + H2O + NAD+ = phenylpyruvate + NH3 + NADH + H+ (kinetic mechanism is ordered with NAD+ binding prior to Phe and the products being released in the order of ammonia, phenylpyruvate, and NADH) [Brunhuber 2000]
Natural substrates and products in Rhodococcus sp.: L-phenylalanine + H2O + NAD+ <=> phenylpyruvate + NH3 + NADH + H+ [Ahmad 2013]; L-phenylalanine + H2O + NAD+ -> phenylpyruvate + NH3 + NADH + H+ [Ye 2015]
Substrates and products in Rhodococcus sp.: 2-oxo-4-methylthiobutanoate + NH3 + NADH -> L-Met + NAD+ + H2O (33% of the activity with L-Phe) [Hummel 1987]; 4-hydroxyphenylpyruvate + NH3 + NADH -> L-Tyr + NAD+ + H2O (5% of the activity with L-Phe) [Hummel 1987]; indolepyruvate + NH3 + NADH -> ? (3% of the activity with L-Phe) [Hummel 1987]; L-Met + H2O + NAD+ -> 2-oxo-4-methylthiobutanoate + NH3 + NADH (4% of the activity with L-Phe) [Hummel 1987]; L-Phe + H2O + NAD+ <=> phenylpyruvate + NH3 + NADH [Hummel 1987, Campagna 1987, Hummel 1989, Brunhuber 2000, Vanhooke 1999]; L-Trp + H2O + NAD+ -> indole-3-pyruvate + NH3 + NADH (2% of the activity with L-Phe) [Hummel 1987]; L-Tyr + H2O + NAD+ -> 4-hydroxyphenylpyruvate + NH3 + NADH [Hummel 1987, Wendel 1989]; 4-hydroxyphenylpyruvate + NH3 + NADH -> L-Tyr + NAD+ + H2O [Campagna 1987]; L-Phe + H2O + NAD+ <=> phenylpyruvate + NH3 + NADH (the equilibrium favors L-Phe formation) [Wendel 1989]; L-phenylalanine + H2O + 3-acetylpyridine-NAD+ -> phenylpyruvate + NH3 + acetylpyridine-NADH (350% of the activity with NAD+) [Brunhuber 2000]; L-phenylalanine + H2O + 3-pyridinealdehyde-NAD+ -> phenylpyruvate + NH3 + 3-pyridinealdehyde-NADH (55% of the activity with NAD+) [Brunhuber 2000]; L-phenylalanine + H2O + oxidized beta-nicotinamide guanine dinucleotide -> phenylpyruvate + NH3 + reduced beta-nicotinamide guanine dinucleotide (at 86% of the activity with NAD+) [Brunhuber 2000]; L-phenylalanine + H2O + oxidized beta-nicotinamide hypoxanthine dinucleotide -> phenylpyruvate + NH3 + reduced beta-nicotinamide hypoxanthine dinucleotide (at 86% of the activity with NAD+) [Brunhuber 2000]; L-phenylalanine + H2O + thio-NAD+ -> phenylpyruvate + NH3 + thio-NADH (at 86% of the activity with NAD+) [Brunhuber 2000]; 2-oxo-4-phenylbutanoic acid + NH3 + NADH + H+ <=> (S)-2-amino-4-phenylbutyric acid + H2O + NAD+ [Ahmad 2013]; 4-phenyl-2-butanone + NH3 + NADH + H+ -> (R)-1-methyl-3-phenylpropylamine + H2O + NAD+ (substrate for mutant enzyme K66Q/S149G/N262C) [Ye 2015]; phenylacetone + NH3 + NADH + H+ -> (R)-amphetamine + H2O + NAD+ (substrate for mutant enzyme K66Q/S149G/N262C) [Ye 2015]
Cofactors in Rhodococcus sp.: NAD+ [Hummel 1987, Campagna 1987, Wendel 1989, Hummel 1989, Brunhuber 2000, Vanhooke 1999, Ahmad 2013, Ye 2015]; NADH [Hummel 1987, Campagna 1987, Wendel 1989, Hummel 1989, Brunhuber 2000, Vanhooke 1999, Ahmad 2013]; no activity with NADH [Brunhuber 2000]
Inhibitors (-) in Rhodococcus sp.: L-Phe [Hummel 1987, Brunhuber 2000]; NAD+ [Hummel 1987]; NADH [Hummel 1987, Brunhuber 2000]; phenylpyruvate [Hummel 1987, Brunhuber 2000]; D-Phe [Brunhuber 2000]; L-Phenyllactate [Brunhuber 2000]; NH4+ [Brunhuber 2000]; Phenylethylamine [Brunhuber 2000]; phenylpropionate [Brunhuber 2000]; trans-cinnamate [Brunhuber 2000]
Ki in Rhodococcus sp.: 0.002 mM for NADH [Hummel 1987]; 0.07 mM for phenylpyruvate [Hummel 1987]; 1.27 mM for NAD+ [Hummel 1987]; 7.34 mM for phenylpyruvate [Hummel 1987]; 17.85 mM for Phe [Hummel 1987]
KM in Rhodococcus sp.: 0.13 mM for NADH [Hummel 1987]; 0.16 mM for phenylpyruvate [Hummel 1987]; 0.27 mM for NAD+ [Hummel 1987]; 0.43 mM for L-Met [Hummel 1987]; 0.75 mM for L-Phe [Hummel 1987, Wendel 1989]; 2.1 mM for 2-oxo-4-methylthiobutanoate [Hummel 1987]; 2.4 mM for p-hydroxyphenylpyruvate [Hummel 1987]; 3.1 mM for L-Tyr [Hummel 1987, Wendel 1989]; 7.7 mM for Indolepyruvate [Hummel 1987]; 11 mM for L-Trp [Hummel 1987]; 387 mM for NH4+ [Hummel 1987]; 40 mM for oxidized beta-nicotinamide hypoxanthine dinucleotide [Brunhuber 2000]; 50 mM for 3-pyridinealdehyde-NAD+ [Brunhuber 2000]; 60 mM for thioNAD+ [Brunhuber 2000]; 90 mM for NAD+ [Brunhuber 2000]; 110 mM for 3-acetylpyridine-NAD+ [Brunhuber 2000]; 170 mM for oxidized beta-nicotinamide guanine dinucleotide [Brunhuber 2000]; 1.4 mM for 4-phenyl-2-butanone (mutant enzyme K66Q/S149G/N262C, at pH 9.6 and 30°C) [Ye 2015]; 4 mM for phenylacetone (mutant enzyme K66Q/S149G/N262C, at pH 9.6 and 30°C) [Ye 2015]
kcat in Rhodococcus sp.: 0.7 s-1 for phenylacetone (mutant enzyme K66Q/S149G/N262C, at pH 9.6 and 30°C) [Ye 2015]; 0.72 s-1 for 4-phenyl-2-butanone (mutant enzyme K66Q/S149G/N262C, at pH 9.6 and 30°C) [Ye 2015]
kcat/KM in Rhodococcus sp.: 0.18 mM-1 s-1 for phenylacetone (mutant enzyme K66Q/S149G/N262C, at pH 9.6 and 30°C) [Ye 2015]; 0.5 mM-1 s-1 for 4-phenyl-2-butanone (mutant enzyme K66Q/S149G/N262C, at pH 9.6 and 30°C) [Ye 2015]
Localisation in Rhodococcus sp.: intracellular [Campagna 1987]
Variants in Rhodococcus sp.: covalent immobilization of phenylalanine dehydrogenase onto commercially available enzyme carrier Eupergit CM for the synthesis of unnatural amino acid (S)-2-amino-4-phenylbutyric acid, method optimization and evaluation, overview. The immobilized enzyme shows increased thermostability, activity, broadened pH optimum, and remarkable improvement in operability and storage stability compared to the native enzyme. Immobilized PheDH is successfully applied for the synthesis of (S)-2-amino-4-phenylbutyric acid, achieving enantiomeric excess of more than 99% and yield of more than 80%; comparable to synthesis using the free PheDH [Ahmad 2013]; K66Q/S149G/N262C (the mutant shows activity with phenylacetone and 4-phenyl-2-butanone) [Ye 2015]
Subunits in Rhodococcus sp.: tetramer (4 * 39500, SDS-PAGE) [Brunhuber 2000]
Molecular weight in Rhodococcus sp.: 39500 Da (4 * 39500, SDS-PAGE) [Brunhuber 2000]; 150000 Da (gel filtration) [Brunhuber 2000]
pH optimum in Rhodococcus sp.: 9.3 (reductive amination) [Hummel 1987]; 7.5-9.5 (reductive amination, immobilized enzyme) [Ahmad 2013]
Temperature optimum in Rhodococcus sp.: 50 °C (reductive amination, immobilized enzyme) [Ahmad 2013]
Temperature range in Rhodococcus sp.: 20-70 °C (20°C: about 50% of maximal activity, 70°C: about 70% of maximal activity) [Hummel 1987]
Crystal structure in Rhodococcus sp.: enzyme-NAD+-phenylpyruvate complex and enzyme-NAD+-beta-phenylpropionate complex [Vanhooke 1999]
Cloning in Rhodococcus sp.: overexpression in Escherichia coli [Vanhooke 1999]
Application in Rhodococcus sp.: synthesis (continous production of L-Phe in an enzyme-membrane-reactor) [Hummel 1987]; analysis (monitoring of phenylketonuria, colorimetric method for the determination of plasma phenylalanine using L-phenylalanine dehydrogenase) [Wendel 1989]; synthesis (formation of L-Phe from phenylpyruvate in presence of formate-dehydrogenase from Candida boidinii) [Hummel 1989]
Names used in Rhodococcus sp.: PheDH [Ye 2015]

References:
[Asano 1987c] Asano, Y.; Nakazawa, A.; Endo, K.; Hibino, Y.; Ohmori, M.; Numao, N.; Kondo, K. Phenylalanine dehydrogenase of Bacillus badius. Purification, characterization and gene cloning [published erratum appears in Eur J Biochem 1988 Jan 1;170(3):667] (1987), Eur. J. Biochem., 168, 153-159.
[Hummel 1987] Hummel, W.; Schuette, H.; Schmidt, E.; Wandrey, C.; Kula, M.R. Isolation of L-phenylalanine dehydrogenase from Rhodococcus sp. M4 and its application for the production of L-phenylalanine (1987), Appl. Microbiol. Biotechnol., 26, 409-416.
[Campagna 1987] Campagna, R.; Bueckmann, A.F. Comparison of the production of intracellular L-phenylalanine dehydrogenase by Rhodococcus species M4 and Sporosarcina urea at 50 liter scale (1987), Appl. Microbiol. Biotechnol., 26, 417-421.
[Wendel 1989] Wendel, U.; Hummel, W.; Langenbeck, U. Monitoring of phenylketonuria: a colorimetric method for the determination of plasma phenylalanine using L-phenylalanine dehydrogenase (1989), Anal. Biochem., 180, 91-94.
[Hummel 1989] Hummel, W.; Schuette, H.; Schmidt, E.; Kula, M.R. Neue Möglichkeiten zur enzymatischen Herstellung von L-Phenylalanin (1989), GBF Monogr. Ser. Volume date 1988, 11, 207-210.
[Cooper 1989] Cooper, A.J.L.; Leung, L.K.H.; Asano, Y. Enzymatic cycling assay for phenylpyruvate (1989), Anal. Biochem., 183, 210-214.
[Kataoka 1994a] Kataoka, K.; Takada, H.; Tanizawa, K.; Yoshimura, T.; Esaki, N.; Ohshima, T.; Soda, K. Construction and characterization of chimeric enzyme consisting of an amino-terminal domain of phenylalanine dehydrogenase and a carboxy-terminal domain of leucine dehydrogenase (1994), J. Biochem., 116, 931-936.
[Kataoka 1994b] Kataoka, K.; Tanizawa, K.; Fukui, T.; Ueno, H.; Yoshimura, T.; Esaki, N.; Soda, K. Identification of active site lysyl residues of phenylalanine dehydrogenase by chemical modification with methyl acetyl phosphate combined with site-directed mutagenesis (1994), J. Biochem., 116, 1370-1376.
[Kataoka 1993] Kataoka, K.; Takada, H.; Yoshimura, T.; Furuyoshi, S.; Esaki, N.; Ohshima, T.; Soda, K. Site-directed mutagenesis of a hexapeptide segment involved in substrate recognition of phenylalanine dehydrogenase from Thermoactinomyces intermedius (1993), J. Biochem., 114, 69-75.
[Brunhuber 2000] Brunhuber, N.M.W.; Thoden, J.B.; Blanchard, J.S.; Vanhooke, J.L. Rhodococcus L-Phenylalanine Dehydrogenase: Kinetics, Mechanism, and Structural Basis for Catalytic Specificity (2000), Biochemistry, 39, 9174-9187.
[Vanhooke 1999] Vanhooke, J.L.; Thoden, J.B.; Brunhuber, N.M.W.; Blanchard, J.S.; Holden, H.M. Phenylalanine dehydrogenase from Rhodococcus sp. M4: High-resolution x-ray analyses of inhibitory ternary complexes reveal key features in the oxidative deamination mechanism (1999), Biochemistry, 38, 2326-2339.
[Hanson 2000] Hanson, R.L.; Howell, J.M.; LaPorte, T.L.; Donovan, M.J.; Cazzulino, D.L.; Zannella, V.; Montana, M.A.; Nanduri, V.B.; Schwarz, S.R.; Eiring, R.F.; Durand, S.C.; Wasylyk, J.M.; Parker, W.L.; Liu, M.S.; Okuniewicz, F.J.; Chen, B.C.; Harris, J.C.; Natalie, Synthesis of allysine ethylene acetal using phenylalanine dehydrogenase from Thermoactinomyces intermedius (2000), Enzyme Microb. Technol., 26, 348-358.
[Seah 2002] Seah, S.Y.; Britton, K.L.; Rice, D.W.; Asano, Y.; Engel, P.C. Single amino acid substitution in Bacillus sphaericus phenylalanine dehydrogenase dramatically increases its discrimination between phenylalanine and tyrosine substrates (2002), Biochemistry, 41, 11390-11397.
[Villalonga 2005] Villalonga, R.; Tachibana, S.; Perez, Y.; Asano, Y. Increased conformational and thermal stability properties for phenylalanine dehydrogenase by chemical glycosidation with end-group activated dextran (2005), Biotechnol. Lett., 27, 1311-1317.
[Villalonga 2007a] Villalonga, R.; Fujii, A.; Shinohara, H.; Asano, Y.; Cao, R.; Tachibana, S.; Ortiz, P. Supramolecular-mediated immobilization of L-phenylalanine dehydrogenase on cyclodextrin-coated Au electrodes for biosensor applications (2007), Biotechnol. Lett., 30, 26-32.
[Hanson 2007] Hanson, R.L.; Goldberg, S.L.; Brzozowski, D.B.; Tully, T.P.; Cazzulino, D.; Parker, W.L.; Lyngberg, O.K.; Vu, T.C.; Wong, M.K.; Patel, R.N. Preparation of an amino acid intermediate for the dipeptidyl peptidase IV inhibitor, saxagliptin, using a modified phenylalanine dehydrogenase (2007), Adv. Synth. Catal., 349, 1369-1378.
[Villalonga 2007b] Villalonga, R.; Fujii, A.; Shinohara, H.; Asano, Y.; Cao, R.; Tachibana, S.; Ortiz, P. Supramolecular-mediated immobilization of L-phenylalanine dehydrogenase on cyclodextrin-coated Au electrodes for biosensor applications (2007), Biotechnol. Lett., 29, 447-452.
[Villalonga 2007c] Villalonga, R.; Tachibana, S.; Cao, R.; Matos, M.; Asano, Y. Glycosidation of phenylalanine dehydrogenase with O-carboxymethyl-poly-beta-cyclodextrin (2007), Enzyme Microb. Technol., 40, 471-475.
[Mohamadi 2007] Mohamadi, H.S.; Omidinia, E. Purification of recombinant phenylalanine dehydrogenase by partitioning in aqueous two-phase systems (2007), J. Chromatogr. B, 854, 273-278.
[Villalonga 2008] Villalonga, R.; Fujii, A.; Shinohara, H.; Tachibana, S.; Asano, Y. Covalent immobilization of phenylalanine dehydrogenase on cellulose membrane for biosensor construction (2008), Sens. Actuators B Chem., B129, 195-199.
[Omidinia 2010] Omidinia, E.; Shahbaz Mohamadi, H.; Dinarvand, R.; Taherkhani, H.A. Investigation of chromatography and polymer/salt aqueous two-phase processes for downstream processing development of recombinant phenylalanine dehydrogenase (2010), Bioprocess Biosyst. Eng., 33, 317-329.
[Ahmad 2013] Ahmad, A.; Low, E.; Shukor, S. Immobilization of phenylalanine dehydrogenase onto Eupergit CM for the synthesis of (S)-2-amino-4-phenylbutyric acid (2013), J. Mol. Catal. B, 88, 26-31.
[Ye 2015] Ye, L.; Toh, H.; Yang, Y.; Adams, J.; Snajdrova, R.; Li, Z. Engineering of amine dehydrogenase for asymmetric reductive amination of ketone by evolving Rhodococcus phenylalanine dehydrogenase (2015), ACS Catal., 5, 1119-1122 .
[Zhang 2013] Zhang, J.; Zhu, T.; Wu, X.; Chen, Y. Enhancement of biocatalytic efficiency by increasing substrate loading enzymatic preparation of L-homophenylalanine (2013), Appl. Microbiol. Biotechnol., 97, 8487-8494 .
[Yousefi 2017] Yousefi, F.; Ataei, F.; Arab, S.S.; Hosseinkhani, S. Increase of Bacillus badius phenylalanine dehydrogenase specificity towards phenylalanine substrate by site-directed mutagenesis (2017), Arch. Biochem. Biophys., 635, 44-51 .
[Zhao 2021] Zhao, C.; Wang, L.; Li, D.; Li, J.; Ge, Y.; Liang, T.; Zhu, Y.; Yu, R. High-cell-density fermentation of Escherichia coli for expression of a recombinant phenylalanine dehydrogenase mutant and its purification (2021), J. Chem. Technol. Biotechnol., 96, 199-206 .